Automatic matches of the figure's words to Homo sapiens gene names (unchecked): SLC7A7, APOE, GPR55, MTOR, HM13, MBTPS1, MAPK1, MAPK3, MAPK11, MAPK12, MAPK13, MAPK14, MAPK8, MAPK9, MAPK10, CRK, AIMP2, GRAP2, AHSA1, POLDIP2

Caption: Scheme of the novel metabolic pathway where S1P lyase (SPL) plays a leading role. SPL supports cancer progression as a ligand production through irreversibly degrading S1P and leading to LPI, lysophosphatidylglycerol (LPG) production, strengthening mitochondria function or activating p38 through GPR55, and also inhibiting autophagy which might supply energy required for cancer progression
Paper: Sphingosine 1‐phosphate lyase facilitates cancer progression through converting sphingolipids to glycerophospholipids. Baasanjav Uranbileg, et al. Clin Transl Med. 2022 Sep;12(9):e1056. PMC9488530, F7
Pathway figure: Sphingosine 1‐phosphate lyase facilitates cancer progression through converting sphingolipids to glycerophospholipids
